Organism: Homo sapiens
Source: TCDB, family

Members (9):
ACTN2, DMD, DSP, DTNA, FLNA, FLNB, FLNC, MACF1, SPTBN1

Category: Dystrophin (Dystrophin)